Automatic matches of the figure's words to Homo sapiens gene names (unchecked): JAK1, MSD, ADA2

Caption: Stratified therapeutic approach for autoinflammation. Functional readouts listed are non-exhaustive examples; other functional readouts pertinent to any genetic findings include STAT signalling (interferon pathway); ADA-2 enzyme activity; leucocyte intracellular MVK enzyme activity; peripheral blood RNA interferon signature, amongst others. ADA-2, adenosine-deaminase 2; Allo-HSCT, allogeneic haematopoietic stem cell transplantation; ASC, apoptosis associated speck-like protein containing a CARD; DADA2, deficiency of adenosine deaminase 2; HLH, hemophagocytic lymphohistiocytosis; IL-1, interleukin-1; JAK, janus kinase; MSD, meso scale discovery; TNF, tumour necrosis factor.
Paper: Hereditary Systemic Autoinflammatory Diseases: Therapeutic Stratification. Ovgu Kul Cinar, et al. Front Pediatr. 2022;10:867679. PMC9096795, F5
Pathway figure: Hereditary Systemic Autoinflammatory Diseases: Therapeutic Stratification
